Reaction: H+ + NADPH + O2 + 4-Cresol <-> H2O + NADP+ + 2,3-Dihydroxytoluene (SABIO-RK)